The main findings in this study
Mgp High‐Expressing MSCs Orchestrate the Osteoimmune Microenvironment of Collagen/Nanohydroxyapatite‐Mediated Bone Regeneration. Zhuqing Wan, et al. Adv Sci (Weinh). 2024 Jun;11(23). PMC11187922, F9

Schematic illustration of the main findings in this study. The figure depicts the cell–cell interactions between Mgp hiMSCs and immune cell subsets within the biomaterial‐mediated bone repair process, which is mainly mediated through Mdk/Lrp1 ligand–receptor pair and SPP1/Integrin pathway. The Mgp hiMSCs could enhance osteogenesis via activating the PI3K‐Akt signaling pathway

Possible Homo sapiens genes, matched automatically to the figure's text: MDK, MSC, LRP1, SPP1, MGP
